Metabolic changes associated to CDK4/6 inhibition
Cyclin-dependent kinases 4 and 6 control tumor progression and direct glucose oxidation in the pentose cycle. Miriam Zanuy, et al. Metabolomics. 2012 Jun 1;8(3):454-464. PMC3361763, F4

Metabolic changes associated to CDK4/6 inhibition. CDK4 and CDK6 inhibition leads to an imbalance between the oxidative and non-oxidative branches of the pentose phosphate pathway towards the non-oxidative branch. Thick lines indicate enhanced metabolic routes. Dotted lines indicate less active metabolic routes and smaller font sizes indicate lower intermediate concentrations
